Organism: Gillisella ampelina (strain ATCC BAA-846 / DSM 112012 / S4) (Agrobacterium vitis)

Sub-pathway: L-glutamate 5-semialdehyde from L-glutamate
Step 1 of 2: Glutamate 5-kinase, gene proB (Avi_4281), UniProt B9JUH8, EC 2.7.2.11
  L-glutamate + ATP = L-glutamyl 5-phosphate + ADP [RHEA:14877]
  Location: Cytoplasm
  Evidence for the pathway: by sequence model
Step 2 of 2: Gamma-glutamyl phosphate reductase, gene proA (Avi_4280), UniProt B9JUH7, EC 1.2.1.41
  L-glutamate 5-semialdehyde + phosphate + NADP(+) = L-glutamyl 5-phosphate + NADPH + H(+) [RHEA:19541]
  Location: Cytoplasm
  Evidence for the pathway: by sequence model

Pathway: L-proline biosynthesis (amino-acid biosynthesis) in Gillisella ampelina (strain ATCC BAA-846 / DSM 112012 / S4) (Agrobacterium vitis).
